zfyve26 (ZFIN:ZDB-GENE-030131-3286)
Organism: Danio rerio
Type: Gene Ontology causal activity model

Annotated activities:
- zfyve26 acts causally upstream of or within oocyte development [mutant phenotype: PMID 24967841]
- zfyve26 acts causally upstream of or within axonogenesis [mutant phenotype: PMID 22801083]